# ROS
Type: stimulus
Organism: Homo sapiens
Identifier: SIGNOR-ST2

Curated causal relations that act on it:
1. CYBB (NADPH oxidase 2) up-regulates ROS (stimulus).
  Evidence (PMID 17237347; Homo sapiens): Over the last years, six homologs of the cytochrome subunit of the phagocyte NADPH oxidase were found: NOX1, NOX3, NOX4, NOX5, DUOX1, and DUOX2. Together with the phagocyte NADPH oxidase itself (NOX2/gp91phox), the homologs are now referred to as the NOX family of NADPH oxidases. These enzymes share the capacity to transport electrons across the plasma membrane and to generate superoxide and other downstream reactive oxygen species (ROS).
2. DUOX1 (Dual oxidase 1) up-regulates ROS (stimulus).
  Evidence (PMID 17237347; Homo sapiens): Over the last years, six homologs of the cytochrome subunit of the phagocyte NADPH oxidase were found: NOX1, NOX3, NOX4, NOX5, DUOX1, and DUOX2. Together with the phagocyte NADPH oxidase itself (NOX2/gp91phox), the homologs are now referred to as the NOX family of NADPH oxidases. These enzymes share the capacity to transport electrons across the plasma membrane and to generate superoxide and other downstream reactive oxygen species (ROS).
3. DUOX2 (Dual oxidase 2) up-regulates ROS (stimulus).
  Evidence (PMID 17237347; Homo sapiens): Over the last years, six homologs of the cytochrome subunit of the phagocyte NADPH oxidase were found: NOX1, NOX3, NOX4, NOX5, DUOX1, and DUOX2. Together with the phagocyte NADPH oxidase itself (NOX2/gp91phox), the homologs are now referred to as the NOX family of NADPH oxidases. These enzymes share the capacity to transport electrons across the plasma membrane and to generate superoxide and other downstream reactive oxygen species (ROS).
4. MPO-ANCA (complex: ) up-regulates ROS (stimulus) (indirect).
  Evidence (PMID 2161532; in vitro): ANCA-induced release of ROS measured by chemiluminescence.
5. NOX1 (NADPH oxidase 1) up-regulates ROS (stimulus).
  Evidence (PMID 17237347; Homo sapiens): Over the last years, six homologs of the cytochrome subunit of the phagocyte NADPH oxidase were found: NOX1, NOX3, NOX4, NOX5, DUOX1, and DUOX2. Together with the phagocyte NADPH oxidase itself (NOX2/gp91phox), the homologs are now referred to as the NOX family of NADPH oxidases. These enzymes share the capacity to transport electrons across the plasma membrane and to generate superoxide and other downstream reactive oxygen species (ROS).
6. NOX3 (NADPH oxidase 3) up-regulates ROS (stimulus).
  Evidence (PMID 17237347; Homo sapiens): Over the last years, six homologs of the cytochrome subunit of the phagocyte NADPH oxidase were found: NOX1, NOX3, NOX4, NOX5, DUOX1, and DUOX2. Together with the phagocyte NADPH oxidase itself (NOX2/gp91phox), the homologs are now referred to as the NOX family of NADPH oxidases. These enzymes share the capacity to transport electrons across the plasma membrane and to generate superoxide and other downstream reactive oxygen species (ROS).
7. NOX4 (NADPH oxidase 4) up-regulates ROS (stimulus).
  Evidence (PMID 17237347; Homo sapiens): Over the last years, six homologs of the cytochrome subunit of the phagocyte NADPH oxidase were found: NOX1, NOX3, NOX4, NOX5, DUOX1, and DUOX2. Together with the phagocyte NADPH oxidase itself (NOX2/gp91phox), the homologs are now referred to as the NOX family of NADPH oxidases. These enzymes share the capacity to transport electrons across the plasma membrane and to generate superoxide and other downstream reactive oxygen species (ROS).
8. NOX5 (NADPH oxidase 5) up-regulates ROS (stimulus).
  Evidence (PMID 17237347; Homo sapiens): Over the last years, six homologs of the cytochrome subunit of the phagocyte NADPH oxidase were found: NOX1, NOX3, NOX4, NOX5, DUOX1, and DUOX2. Together with the phagocyte NADPH oxidase itself (NOX2/gp91phox), the homologs are now referred to as the NOX family of NADPH oxidases. These enzymes share the capacity to transport electrons across the plasma membrane and to generate superoxide and other downstream reactive oxygen species (ROS).
9. hydrogen peroxide (small molecule) up-regulates ROS (stimulus) (indirect).
  Evidence (PMID 35681445; Homo sapiens): The ROS, including superoxide anion, hydrogen peroxide, and nitric oxide, play both beneficial and detrimental roles depending upon their levels and cellular microenvironment.
10. nitric oxide (small molecule) up-regulates ROS (stimulus) (indirect).
  Evidence (PMID 35681445; Homo sapiens): The ROS, including superoxide anion, hydrogen peroxide, and nitric oxide, play both beneficial and detrimental roles depending upon their levels and cellular microenvironment.
11. superoxide (small molecule) up-regulates ROS (stimulus) (indirect).
  Evidence (PMID 35681445; Homo sapiens): The ROS, including superoxide anion, hydrogen peroxide, and nitric oxide, play both beneficial and detrimental roles depending upon their levels and cellular microenvironment.
12. DNAJC14 (DnaJ homolog subfamily C member 14) down-regulates ROS (stimulus) (indirect).
  Evidence (PMID 15525720; Homo sapiens): Mutations in the gene encoding DJ-1 have also been linked to familial Parkinson's disease. Other studies have suggested that DJ-1 protects cells from oxidative damage, and mutations in DJ-1 may therefore contribute to in- creased levels of oxidative stress.
13. RNF7 (RING-box protein 2) down-regulates ROS (stimulus) (indirect).
  Evidence (PMID 23136067; Homo sapiens): We examined potential role of SAG in conferring cellular radioresistance, based upon two pieces of evidence. First, SAG is an antioxidant protein that scavenges ROS. R
14. TNFRSF21 (Tumor necrosis factor receptor superfamily member 21) down-regulates ROS (stimulus) (indirect).
  Evidence (PMID 32454942; Homo sapiens): Further, data from our laboratories indicate that selective agonism of TNFR2 rescues neurons from oxidative stress-induced cell death [160] and excitotoxic cell death [161, 162]. Similarly, TNFR2 activation induces expression of antiapoptotic and detoxifying proteins and protects OPCs against oxidative stress.